FCN2: innate immunity interactions
Curated in InnateDB. Organism: Homo sapiens.

- Complex of 103 interactors (physical association). anti bait coimmunoprecipitation, peripheral blood, PMID 22278372
- FCN2 interacts with CRP (physical association). coimmunoprecipitation, serum, PMID 19180241; solid phase assay, PMID 19180241
- PTX3 interacts with FCN2 (physical association). solid phase assay, PMID 19632990
- PTX3 physically interacts with FCN2 (physical interaction). surface plasmon resonance, PMID 21490156